The role of Notch signaling pathway in the development and progression of cancer, and during the acquisition of EMT phenotype, and the formation of cancer stem cells
Notch Signaling Proteins: Legitimate Targets for Cancer Therapy. Zhiwei Wang, et al. Curr Protein Pept Sci. ;11(6):398-408. PMC3094802, Fig. 4

The role of Notch signaling pathway in the development and progression of cancer, and during the acquisition of EMT phenotype, and the formation of cancer stem cells. Natural agents and γ-secretase inhibitors could be useful for targeting Notch signaling pathway proteins, which could enhance the efficacy of conventional cancer therapies.

Text mining of the figure suggests these Homo sapiens genes: NOTCH4, NOTCH2, NOTCH3, NOTCH1
